Type: synthetic organic

Targets:
A1 receptor [ADORA1] (agonist, inverse agonist; pKi 8.1; human; PMID 31306001)
A2A receptor [ADORA2A] (antagonist; pKi 7.2; human; PMID 31306001)

Ligand: compound 10 [PMID: 31306001]